Hyperplasia, Hyperplasia
Key event 142, AOP-Wiki

Level of organisation: Tissue
Organ: liver
Component: process hyperplasia (D006965), action increased
Upstream events: Proliferation, Cell proliferation in the absence of cytotoxicity
Downstream events: Promotion, Hepatocelluar carcinoma

Part of:
- Uncharacterized liver damage leading to hepatocellular carcinoma (AOP 1, as key event)